Text mining of the figure suggests these Homo sapiens genes: MYD88, CXCL9, TLR2

Caption: a) Dendritic epidermal T cells (DETC) are capable of responding to bacterial insult and directly respond to Gram-negative bacteria via recognition of the lipopolysaccharide (LPS) component of the bacterial cell membrane, which leads to production of effector cytokines granulocyte-macrophage colony-stimulating factor (GM-CSF) and IL-2. DETC also respond to Staphylococcus aureus infection and aid in the recruitment of neutrophils by producing IL-17A. The abundant presence of the skin commensal, Staphylococcus epidermis (S. epidermis) tunes IL-1 signaling in the skin by inducing keratinocyte production of IL-1α and IL-1 Receptor antagonist (IL-1RA), which in turn induce both DETC and dermal γδ T cells to produce IL-17A. In doing so, S. epidermis mediates effector T cell responses in the skin and promotes protection against Leishmania major infection. S. epidermis also aids proper wound healing by providing an optimal inflammatory environment through the production of small molecules that act on keratinocytes via Toll-like receptor 2 (TLR2) to dampen the TLR3-induced production of the pro-inflammatory cytokines TNFα and IL-6. Germ-free mice have faster wound healing and no scarring when compared to conventionally housed mice, indicating that the skin microbiota has a negative effect on wound healing and scaring. To date, the role of the host microbiome in DETC function is unknown. b) The microbiome conditions γδ IEL effector functions through an intestinal epithelial cell-intrinsic myeloid differentiation primary response gene 88 (MyD88) pathway. Microbiome conditioning of γδ IEL leads to production of several AMP, including Regenerating islet-derived protein 3 gamma (RegIIIγ) and collectively facilitate early protection against invasion by intestinal-resident bacteria. Activated γδ IEL further induce an anti-viral response by producing Type I/III IFNs which in turn induce up-regulation of anti-viral IFN-responsive genes in intestinal epithelial cells. Upon intestinal epithelial damage, γδ IEL again aid in host protection by mounting an anti-bacterial response which includes RegIIIγ production. This response is also shaped by the microbiome which acts directly on γδ IEL, through a MyD88-dependent mechanism, to limit early penetration by opportunistic bacteria following tissue injury. γδ IEL further produce pro-inflammatory cytokines (IL-1β) and chemokines that recruit additional effector cells to the site of damage.
Paper: γδ T cells in homeostasis and host defence of epithelial barrier tissues. Morten M. Nielsen, et al. Nat Rev Immunol. ;17(12):733-745. PMC5771804, F4
Pathway figure: GD T cells in homeostasis and host defence of epithelial barrier tissues
